mycolipenoyl-CoA:2-(long-chain-fatty acyl)-trehalose 3-mycolipenoyltransferase
KEGG reaction R12288

Equation
Mycolipenoyl-CoA + 2-(Long-chain-fatty acyl)-trehalose <=> 2-(Long-chain-fatty acyl)-3-mycolipenoyl-trehalose + CoA

Compounds
- CoA (C00010, C21H36N7O16P3S)
- 2-(Long-chain-fatty acyl)-trehalose (C22061)
- Mycolipenoyl-CoA (C22062)
- 2-(Long-chain-fatty acyl)-3-mycolipenoyl-trehalose (C22063, C40H71O13R)

Substrate-product pairs
- CoA / Mycolipenoyl-CoA (RC00004)
- 2-(Long-chain-fatty acyl)-trehalose / 2-(Long-chain-fatty acyl)-3-mycolipenoyl-trehalose (RC00055)

Enzymes
- mycolipenoyl-CoA---2-(long-chain-fatty acyl)-trehalose mycolipenoyltransferase (EC 2.3.1.278)

Orthologs
- mycolipenoyl-CoA---2-(long-chain-fatty acyl)-trehalose mycolipenoyltransferase / long-chain-acyl-CoA---trehalose acyltransferase (papA3, K23156)

Cross-references
- RHEA: 38462
